Decreased, Hydrogen peroxide production leads to Reduced, Antiseptic incorporated in food
Key event relationship 577, AOP-Wiki
Upstream event: Decreased, Hydrogen peroxide production
Downstream event: Reduced, Antiseptic incorporated in food

Part of:
- Decrease Glucose oxidase activity contributes to reduction of antiseptic in food and leads to colony loss/failure (AOP 86)